Caption: Summary of the possible implication of R2R3-MYB transcription factors in the regulatory mechanisms of the flavonoid pathway during grape berry development. The roles of VvMYBPA1, VvMYB5a, VvMYB5b, VvMYBA1, and VvMYBA2 were assigned according to gene expression levels during berry development together with functional characterization data presented in this article for VvMYB5b and VvMYB5a, in for VvMYBPA1, in for VvMYB5a, and in for the VvMYBA genes. Gene expression levels throughout berry development were determined by quantitative RT-PCR and are presented in (VvMYB5b) and in Supplemental Figure S1 for the other genes. The same RNA samples extracted from Shiraz berries collected at various developmental stages (see “Materials and Methods”) were used to analyze the expression level of each gene. According to these data, VvMYBPA1, VvMYB5a, and VvMYB5b appear particularly involved in the regulation of PA synthesis before veraison in skin and seed tissues. At veraison, PA synthesis is complete and anthocyanin synthesis begins in skin cells where UFGT gene expression is specifically regulated by VvMYBA1 and VvMYBA2, whereas genes encoding enzymes of the general flavonoid pathway required for anthocyanidin synthesis appear to be regulated by VvMYB5b. Abbreviations are as follows: PAL, Phe ammonia lyase; C4H, cinnamate 4 hydroxylase; 4CL, 4 coumarate CoA ligase; CHS, chalcone synthase; CHI, chalcone isomerase; F3H, flavanone 3 hydroxylase; F3′5′H, flavonoid 3′5′ hydroxylase; FLS, flavonol synthase; DFR, dihydroflavonol reductase; ANS, anthocyanidin synthase; LAR, leucoanthocyanidin reductase; ANR, anthocyanidin reductase; and UFGT, UDP-Glc:flavonoid 3-O-glucosyltransferase.
Paper: The Transcription Factor VvMYB5b Contributes to the Regulation of Anthocyanin and Proanthocyanidin Biosynthesis in Developing Grape Berries. Laurent Deluc, et al. Plant Physiol. 2008 Aug;147(4):2041-2053. PMC2492604, F7
Pathway figure: Summary of the possible implication of R2R3-MYB transcription factors in the regulatory mechanisms of the flavonoid pathway during grape berry development
